Left side:
- a 1,2-diacyl-sn-glycero-3-phosphate [1,2-diacyl-sn-glycerol 3-phosphate(2−)] (outside): CHEBI:58608; formula C5H5O8PR2, charge -2; SMILES [1*]C(=O)OC[C@H](COP(=O)([O-])[O-])OC([2*])=O
- a 1,2-diacyl-sn-glycero-3-phospho-(1D-myo-inositol) [1-phosphatidyl-1D-myo-inositol(1−)] (inside): CHEBI:57880; formula C11H16O13PR2, charge -1; SMILES *C(=O)OC[C@H](COP(=O)([O-])O[C@@H]1[C@H](O)[C@H](O)[C@@H](O)[C@H](O)[C@H]1O)OC(*)=O
Right side:
- a 1,2-diacyl-sn-glycero-3-phosphate [1,2-diacyl-sn-glycerol 3-phosphate(2−)] (inside): CHEBI:58608; formula C5H5O8PR2, charge -2; SMILES [1*]C(=O)OC[C@H](COP(=O)([O-])[O-])OC([2*])=O
- a 1,2-diacyl-sn-glycero-3-phospho-(1D-myo-inositol) [1-phosphatidyl-1D-myo-inositol(1−)] (outside): CHEBI:57880; formula C11H16O13PR2, charge -1; SMILES *C(=O)OC[C@H](COP(=O)([O-])O[C@@H]1[C@H](O)[C@H](O)[C@@H](O)[C@H](O)[C@H]1O)OC(*)=O
Reaction SMILES (left to right): [1*]C(=O)OC[C@H](COP(=O)([O-])[O-])OC([2*])=O.*C(=O)OC[C@H](COP(=O)([O-])O[C@@H]1[C@H](O)[C@H](O)[C@@H](O)[C@H](O)[C@H]1O)OC(*)=O>>[1*]C(=O)OC[C@H](COP(=O)([O-])[O-])OC([2*])=O.*C(=O)OC[C@H](COP(=O)([O-])O[C@@H]1[C@H](O)[C@H](O)[C@@H](O)[C@H](O)[C@H]1O)OC(*)=O
Status: approved, transport across a membrane, chemically balanced.

Enzymes curated in Swiss-Prot (3 proteins, 3 organisms):
- Homo sapiens (Human): PITPNM1, Membrane-associated phosphatidylinositol transfer protein 1 (O00562; experimental; PMID:26028218)
- Mus musculus (Mouse): Pitpnm1, Membrane-associated phosphatidylinositol transfer protein 1 (O35954; by similarity)
- Rattus norvegicus (Rat): Pitpnm1, Membrane-associated phosphatidylinositol transfer protein 1 (Q5U2N3; by similarity)

Literature: PMID:26203165, PMID:26028218, PMID:41129229

These participants make up RHEA:86467: a 1,2-diacyl-sn-glycero-3-phosphate(out) + a 1,2-diacyl-sn-glycero-3-phospho-(1D-myo-inositol)(in) = a 1,2-diacyl-sn-glycero-3-phosphate(in) + a 1,2-diacyl-sn-glycero-3-phospho-(1D-myo-inositol)(out)
